Organism: Streptomyces clavuligerus

Sub-pathway: (S)-malate from isocitrate
Step 2 of 2: Malate synthase, gene aceB, UniProt Q9ZH77, EC 2.3.3.9
  glyoxylate + acetyl-CoA + H2O = (S)-malate + CoA + H(+) [RHEA:18181]
  Location: Cytoplasm

Pathway: glyoxylate cycle (carbohydrate metabolism) in Streptomyces clavuligerus.
